TRIM16 (tripartite motif containing 16)
Signalling relations curated in SPIKE. Organism: Homo sapiens.

Interacts with: SETDB1 (IP) [PMID 16169070]